Phosphatidylethanolamine biosynthesis in Escherichia coli (strain K12)

Class: Phospholipid metabolism

Sub-pathway: phosphatidylethanolamine from CDP-diacylglycerol
Step 1 of 2: CDP-diacylglycerol--serine O-phosphatidyltransferase PssA, gene pssA (b2585), UniProt P23830, EC 2.7.8.8
  a CDP-1,2-diacyl-sn-glycerol + L-serine = a 1,2-diacyl-sn-glycero-3-phospho-L-serine + CMP + H(+) [RHEA:16913] PMID:39693441, PMID:8824831
  Location: Cytoplasm. Cell inner membrane; Peripheral membrane protein; Cytoplasmic side
  Function: Catalyzes the conversion of cytidine diphosphate diacylglycerol (CDP-DG) and L-serine into phosphatidylserine (PubMed:39693441, PubMed:8824831). Essential for biosynthesis of phosphatidylethanolamine, one of the major membrane phospholipids (PubMed:39693441, PubMed:8824831). Phosphatidylserine is later converted into phosphatidylethanolamine via the action of phosphatidylserine decarboxylase psd (PubMed:39693441, PubMed:8824831). Associates with the bacterial membrane for its role, which depends on the levels of anionic phospholipids in the membrane (PubMed:39693441, PubMed:8824831).
  Evidence for the pathway: experimental (PMID:39693441)
Step 2 of 2: Phosphatidylserine decarboxylase proenzyme, gene psd (b4160), UniProt P0A8K1, EC 4.1.1.65
  a 1,2-diacyl-sn-glycero-3-phospho-L-serine + H(+) = a 1,2-diacyl-sn-glycero-3-phosphoethanolamine + CO2 [RHEA:20828] PMID:4598120
  Cofactors: pyruvate
  Regulation: Inhibited by ionic detergents such as Barlox-12, an amine oxide, and sodium dodecyl sulfate.
  Location: Cell membrane; Peripheral membrane protein
  Function: Catalyzes the formation of phosphatidylethanolamine (PtdEtn) from phosphatidylserine (PtdSer). Only decarboxylates the lipid-linked form of the serine moiety, and not serine alone or derivatives like phosphoserine or glycerophosphoserine.
  Evidence for the pathway: experimental (PMID:4598120)
